# UDP-N-acetyl-D-galactosamine + IV4-alpha-Gal-Gb4Cer <=> UDP + NORint
KEGG reaction R11379

## Equation
UDP-N-acetyl-D-galactosamine + IV4-alpha-Gal-Gb4Cer <=> UDP + NORint

## Pathways
  Glycosphingolipid biosynthesis - globo and isoglobo series (map00603)
  Metabolic pathways (map01100)

## Enzymes
  globotriaosylceramide 3-beta-N-acetylgalactosaminyltransferase (EC 2.4.1.79)

## Orthologs
  galactosylgalactosylglucosylceramide beta-D-acetylgalactosaminyltransferase (B3GALNT1, B3GALT3, K00719): human B3GALNT1

## Cross-references
  RHEA: 55599
